Curated chemical-gene interactions, Comparative Toxicogenomics Database
Organism: Mus musculus

The compound affects the expression of mRNA:
- Ifng, Tnf (PMID 16945185)

Interactions in context:
- the compound inhibits the reaction [Neomycin results in increased expression of APAF1 mRNA] (PMID 29292089)
- the compound inhibits the reaction [Neomycin results in increased expression of BAX mRNA] (PMID 29292089)
- the compound inhibits the reaction [Neomycin results in decreased expression of BCL2 mRNA] (PMID 29292089)
- the compound inhibits the reaction [Neomycin results in decreased expression of BCL2 protein] (PMID 29292089)
- the compound inhibits the reaction [Particulate Matter results in increased cleavage of CASP1 protein] (PMID 38705442)
- the compound inhibits the reaction [Neomycin results in increased expression of CASP3 mRNA] (PMID 29292089)
- the compound inhibits the reaction [Neomycin results in increased expression of CASP3 protein modified form] (PMID 29292089)
- the compound inhibits the reaction [Neomycin results in increased expression of CASP9 mRNA] (PMID 29292089)
- the compound inhibits the reaction [Neomycin results in increased expression of CASP9 protein modified form] (PMID 29292089)
- the compound inhibits the reaction [Particulate Matter results in increased cleavage of GSDMD protein] (PMID 38705442)
- the compound promotes the reaction [Particulate Matter results in increased expression of HMOX1 protein] (PMID 38705442)
- iodopravadoline inhibits the reaction [the compound promotes the reaction [[Blood Glucose deficiency co-treated with Oxygen deficiency] results in increased expression of IL10 protein]] (PMID 29560022)
- the compound promotes the reaction [[Blood Glucose deficiency co-treated with Oxygen deficiency] results in increased expression of IL10 protein] (PMID 29560022)
- the compound inhibits the reaction [Particulate Matter results in increased expression of IL18 protein] (PMID 38705442)
- iodopravadoline inhibits the reaction [the compound inhibits the reaction [[Blood Glucose deficiency co-treated with Oxygen deficiency] results in increased expression of IL1B protein]] (PMID 29560022)
- the compound inhibits the reaction [[Blood Glucose deficiency co-treated with Oxygen deficiency] results in increased expression of IL1B protein] (PMID 29560022)
- the compound inhibits the reaction [Particulate Matter results in increased expression of IL1B protein] (PMID 38705442)
- iodopravadoline inhibits the reaction [the compound inhibits the reaction [[Blood Glucose deficiency co-treated with Oxygen deficiency] results in increased expression of IL6 protein]] (PMID 29560022)
- the compound inhibits the reaction [[Blood Glucose deficiency co-treated with Oxygen deficiency] results in increased expression of IL6 protein] (PMID 29560022)
- the compound inhibits the reaction [Particulate Matter results in increased expression of KEAP1 protein] (PMID 38705442)
- the compound inhibits the reaction [Neomycin results in increased expression of MAPK1 protein modified form] (PMID 29292089)
- the compound inhibits the reaction [Neomycin results in increased expression of MAPK3 protein modified form] (PMID 29292089)
- iodopravadoline inhibits the reaction [the compound inhibits the reaction [[Blood Glucose deficiency co-treated with Oxygen deficiency] results in increased phosphorylation of MTOR protein]] (PMID 29560022)
- the compound inhibits the reaction [[Blood Glucose deficiency co-treated with Oxygen deficiency] results in increased phosphorylation of MTOR protein] (PMID 29560022)
- the compound promotes the reaction [Particulate Matter results in increased expression of NFE2L2 protein] (PMID 38705442)
- iodopravadoline inhibits the reaction [the compound inhibits the reaction [[Blood Glucose deficiency co-treated with Oxygen deficiency] results in increased phosphorylation of NFKBIA protein]] (PMID 29560022)
- the compound inhibits the reaction [[Blood Glucose deficiency co-treated with Oxygen deficiency] results in increased phosphorylation of NFKBIA protein] (PMID 29560022)
- the compound inhibits the reaction [Particulate Matter results in increased expression of NLRP3 protein] (PMID 38705442)
- iodopravadoline inhibits the reaction [the compound inhibits the reaction [[Blood Glucose deficiency co-treated with Oxygen deficiency] results in increased expression of NOS2 protein]] (PMID 29560022)
- the compound inhibits the reaction [[Blood Glucose deficiency co-treated with Oxygen deficiency] results in increased expression of NOS2 protein] (PMID 29560022)
- the compound promotes the reaction [[Blood Glucose deficiency co-treated with Oxygen deficiency] results in increased phosphorylation of PIK3R1 protein] (PMID 29560022)
- the compound inhibits the reaction [Particulate Matter results in increased expression of PYCARD protein] (PMID 38705442)
- iodopravadoline inhibits the reaction [the compound promotes the reaction [[Blood Glucose deficiency co-treated with Oxygen deficiency] results in increased expression of TGFB1 protein]] (PMID 29560022)
- the compound promotes the reaction [[Blood Glucose deficiency co-treated with Oxygen deficiency] results in increased expression of TGFB1 protein] (PMID 29560022)
- iodopravadoline inhibits the reaction [the compound inhibits the reaction [[Blood Glucose deficiency co-treated with Oxygen deficiency] results in increased expression of TNF protein]] (PMID 29560022)
- the compound inhibits the reaction [[Blood Glucose deficiency co-treated with Oxygen deficiency] results in increased expression of TNF protein] (PMID 29560022)

Effects on cell and tissue processes:
- iodopravadoline inhibits the reaction [the compound inhibits the reaction [[Blood Glucose deficiency co-treated with Oxygen deficiency] results in decreased cytoplasmic sequestering of NF-kappaB]], in Microglia, Cell Line, Transformed (PMID 29560022)
- the compound inhibits the reaction [[Blood Glucose deficiency co-treated with Oxygen deficiency] results in decreased cytoplasmic sequestering of NF-kappaB], in Microglia, Cell Line, Transformed (PMID 29560022)
- the compound affects fat cell differentiation, in Mesenchymal Stem Cells, Adipocytes (PMID 32535242)
- the compound inhibits the reaction [Neomycin results in increased positive regulation of neuron apoptotic process], in Cochlea, Hair Cells, Auditory (PMID 29292089)
- iodopravadoline inhibits the reaction [the compound inhibits the reaction [[Blood Glucose deficiency co-treated with Oxygen deficiency] results in increased positive regulation of nitric oxide biosynthetic process]], in Microglia, Cell Line, Transformed (PMID 29560022)
- the compound inhibits the reaction [[Blood Glucose deficiency co-treated with Oxygen deficiency] results in increased positive regulation of nitric oxide biosynthetic process], in Microglia, Cell Line, Transformed (PMID 29560022)
- iodopravadoline inhibits the reaction [the compound inhibits the reaction [[Blood Glucose deficiency co-treated with Oxygen deficiency] results in increased positive regulation of protein localization to nucleus]], in Microglia, Cell Line, Transformed (PMID 29560022)
- iodopravadoline inhibits the reaction [the compound inhibits the reaction [[[Blood Glucose deficiency co-treated with Oxygen deficiency] results in increased positive regulation of protein localization to nucleus] which affects the localization of RELA protein]], in Microglia, Cell Line, Transformed (PMID 29560022)
- the compound inhibits the reaction [[Blood Glucose deficiency co-treated with Oxygen deficiency] results in increased positive regulation of protein localization to nucleus], in Microglia, Cell Line, Transformed (PMID 29560022)
- the compound inhibits the reaction [[[Blood Glucose deficiency co-treated with Oxygen deficiency] results in increased positive regulation of protein localization to nucleus] which affects the localization of RELA protein], in Microglia, Cell Line, Transformed (PMID 29560022)
- the compound inhibits the reaction [Particulate Matter results in increased positive regulation of pyroptosis], in Lung (PMID 38705442)
- the compound inhibits the reaction [Neomycin results in increased positive regulation of reactive oxygen species biosynthetic process], in Cochlea, Hair Cells, Auditory (PMID 29292089)

Compound: peoniflorin (MeSH C015423)
